# LMP014061, ectonucleotide pyrophosphatase/phosphodiesterase 7 (Macaca mulatta)

Lipid-related gene in the LIPID MAPS Proteome Database (LMP014061).

Map Location: chromosome:16